cannabigerol
Rattus norvegicus, Comparative Toxicogenomics Database, MeSH C037036

Cannabigerol results in decreased expression of mRNA:
- Npy, Pomc (PMID 31941059)

Cannabigerol results in decreased activity of protein:
- Gpt (PMID 36796712)

Interactions in context:
- cannabigerol inhibits the reaction [Lipopolysaccharides results in increased secretion of CCL3 protein] (PMID 22971837)
- cannabigerol inhibits the reaction [Lipopolysaccharides results in increased secretion of IL1B protein] (PMID 22971837)
- cannabigerol inhibits the reaction [Lipopolysaccharides results in increased secretion of IL6 protein] (PMID 22971837)
- cannabigerol inhibits the reaction [Lipopolysaccharides results in increased secretion of TNF protein] (PMID 22971837)

Effects on cell and tissue processes:
- cannabigerol inhibits the reaction [Hydrogen Peroxide results in decreased cellular metabolic process], in Hypothalamus, Cell Line (PMID 31941059)
- cannabigerol affects creatinine metabolic process, in Blood (PMID 36796712)
- [cannabigerol affects creatinine metabolic process] which results in decreased abundance of Creatinine, in Blood (PMID 36796712)
- cannabigerol results in increased detection of oxidative stress, in Plasma (PMID 36796712)
- cannabigerol results in increased detection of oxidative stress, in Liver (PMID 36796712)
- [cannabigerol results in increased detection of oxidative stress] which results in decreased abundance of 6-hydroxy-2,5,7,8-tetramethylchroman-2-carboxylic acid, in Liver (PMID 36796712)
- [cannabigerol results in increased detection of oxidative stress] which results in decreased abundance of 6-hydroxy-2,5,7,8-tetramethylchroman-2-carboxylic acid, in Plasma (PMID 36796712)
- [cannabigerol results in increased detection of oxidative stress] which results in increased abundance of Malondialdehyde, in Plasma (PMID 36796712)
- [cannabigerol results in increased detection of oxidative stress] which results in increased abundance of Malondialdehyde, in Liver (PMID 36796712)
- [cannabigerol results in increased detection of oxidative stress] which results in increased abundance of Reactive Oxygen Species, in Plasma (PMID 36796712)
- [cannabigerol results in increased detection of oxidative stress] which results in increased abundance of Reactive Oxygen Species, in Liver (PMID 36796712)
- cannabigerol affects dopamine secretion, in Hypothalamus, Cell Line (PMID 31941059)
- [cannabigerol affects dopamine secretion] which results in decreased abundance of Dopamine, in Hypothalamus, Cell Line (PMID 31941059)
- cannabigerol affects kynurenine metabolic process, in Hypothalamus, Cell Line (PMID 31941059)
- [cannabigerol affects kynurenine metabolic process] which results in decreased abundance of 3-hydroxykynurenine, in Hypothalamus, Cell Line (PMID 31941059)
- cannabigerol affects norepinephrine metabolic process, in Hippocampus (PMID 31941059)
- [cannabigerol affects norepinephrine metabolic process] which results in decreased abundance of Norepinephrine, in Hippocampus (PMID 31941059)
- cannabigerol inhibits the reaction [[Lipopolysaccharides affects prostaglandin metabolic process] which results in increased abundance of Dinoprostone], in Microglia, Cells, Cultured (PMID 22971837)
- cannabigerol results in increased protein oxidation, in Liver (PMID 36796712)
